Organisms with evidence: not recorded in this copy
Source: MetaCyc
The source copy stores no step order; order and directions below are inferred from shared metabolites.

Steps:
1. 2,4,6-trinitrophenol + a reduced factor 420 => O-[3-nitro-5-(oxidonitroso)-4-oxocyclohex-2-en-1-ylidenenitroso]oxidanidolate + an oxidized factor 420 + H+ (EC 1.3.98.M5)
   enzyme: 2,4,6-trinitrophenol reductase, encoded by npdI (Q9AH03)
2. O-[3-nitro-5-(oxidonitroso)-4-oxocyclohex-2-en-1-ylidenenitroso]oxidanidolate + a reduced factor 420 => O-[5-(hydroxynitroso)-3-(oxidonitroso)-2-oxocyclohexylidenenitroso]oxidanidolate + an oxidized factor 420 (EC 1.3.98.-)
   enzyme: O-[3-nitro-5-(oxidonitroso)-4-oxocyclohex-2-en-1-ylidenenitroso]oxidanidolate reductase, encoded by npdC (Q9AH10)
3. O-[5-(hydroxynitroso)-3-(oxidonitroso)-2-oxocyclohexylidenenitroso]oxidanidolate => O-[5-(oxidonitroso)-4-oxocyclohex-2-en-1-ylidenenitroso]oxidanidolate + nitrite + H+
   enzyme: nitrite-eliminating enzyme, gene not recorded
4. 2,4-dinitrophenol + NADPH => O-[5-(oxidonitroso)-4-oxocyclohex-2-en-1-ylidenenitroso]oxidanidolate + NADP+ (EC 1.7.1.-)
   enzyme: 2,4-dinitrophenol reductase, encoded by npdI (Q9AH03)
5. O-[5-(oxidonitroso)-4-oxocyclohex-2-en-1-ylidenenitroso]oxidanidolate + a reduced factor 420 + 2 H+ => 2,4-dinitrocyclohexan-1-one + an oxidized factor 420
   enzyme: O-[5-(oxidonitroso)-4-oxocyclohex-2-en-1-ylidenenitroso]oxidanidolate reductase, encoded by npdC (Q9AH10)
   follows step 3
6. 2,4-dinitrocyclohexan-1-one + H2O => 4,6-dinitrohexanoate + H+
   enzyme: 2,4-dinitrocyclohexan-1-one hydrolase, encoded by npdF
7. O-[5-(hydroxynitroso)-3-(oxidonitroso)-2-oxocyclohexylidenenitroso]oxidanidolate <=> O-[5-nitro-3-(oxidonitroso)-2-oxocyclohexylidenenitroso]oxidanidolate (EC 5.3.99.-)
   enzyme: O-[5-(hydroxynitroso)-3-(oxidonitroso)-2-oxocyclohexylidenenitroso]oxidanidolate tautomerase, encoded by npdH (A0A076ES55)
   follows step 2

Genes (4): npdI, npdC, npdF, npdH

The pathway described above is: 2,4,6-trinitrophenol and 2,4-dinitrophenol degradation

Identifier: PWY-7627
Synonyms: picric acid degradation
Pathway class: Nitrophenol Degradation
Expected taxonomic range: Bacteria
